TLR10 (toll-like receptor 10)
Signalling relations curated in SPIKE. Organism: Homo sapiens.

- Downstream: TLR10 activates (+) MYD88 by physical interaction [Hasan 2005, PMID 15728506]